MNXR177089: RXN-8135.c

Reaction: isothiocyanato group (MNXM18773) = an N-(sulfonatooxy)alkanimidothioic acid (MNXM96234)
Not balanced or not checked.

The same reaction in each source database:
- ModelSEED rxn24644 (RXN-8135.c): THIOHYDROXIMATE-O-SULFATES = ISOTHIOCYANATES
